A mathematical model

Compartments: default_compartment (size 1e-18); geometry (size 1e-12)

Species
- PKC_slash_PKC_minus_Ca [geometry]: initial 3.72083e-17
- PKC_slash_PKC_minus_DAG_minus_AA_star_ [geometry]: initial 4.91367e-18
- PKC_slash_PKC_minus_Ca_minus_AA_star_ [geometry]: initial 1.75e-16
- PKC_slash_PKC_minus_Ca_minus_memb_star_ [geometry]: initial 1.3896e-17
- PKC_slash_PKC_minus_DAG_minus_memb_star_ [geometry]: initial 9.43517e-21
- PKC_slash_PKC_minus_basal_star_ [geometry]: initial 0.02
- PKC_slash_PKC_minus_AA_star_ [geometry]: initial 1.81333e-17
- PKC_slash_PKC_minus_Ca_minus_DAG [geometry]: initial 8.46317e-23
- PKC_slash_PKC_minus_DAG [geometry]: initial 1.16102e-16
- PKC_slash_PKC_minus_DAG_minus_AA [geometry]: initial 2.51883e-19
- PKC_slash_PKC_minus_cytosolic [geometry]: initial 1
- AA [geometry]: initial 6.12
- PKC_minus_active_slash_PKC_minus_act_minus_raf_slash_PKC_minus_act_minus_raf_cplx [geometry]: initial 0
- PKC_minus_active_slash_PKC_minus_inact_minus_GAP_slash_PKC_minus_inact_minus_GAP_cplx [geometry]: initial 0
- PKC_minus_active_slash_PKC_minus_act_minus_GEF_slash_PKC_minus_act_minus_GEF_cplx [geometry]: initial 0
- MAPK_slash_craf_minus_1 [geometry]: initial 0.2
- MAPK_slash_craf_minus_1_star_ [geometry]: initial 0
- MAPK_slash_MAPKK [geometry]: initial 0.18
- MAPK_slash_MAPK [geometry]: initial 0.36
- MAPK_slash_craf_minus_1_star__star_ [geometry]: initial 0
- MAPK_slash_MAPK_minus_tyr [geometry]: initial 0
- MAPK_slash_MAPKK_star_ [geometry]: initial 0
- MAPK_slash_MAPKK_star__slash_MAPKKtyr_slash_MAPKKtyr_cplx [geometry]: initial 0
- MAPK_slash_MAPKK_star__slash_MAPKKthr_slash_MAPKKthr_cplx [geometry]: initial 0
- MAPK_slash_MAPKK_minus_ser [geometry]: initial 0
- MAPK_slash_Raf_minus_GTP_minus_Ras_star_ [geometry]: initial 0
- MAPK_slash_Raf_minus_GTP_minus_Ras_star__slash_Raf_minus_GTP_minus_Ras_star__dot_1_slash_Raf_minus_GTP_minus_Ras_star__dot_1_cplx [geometry]: initial 0
- MAPK_slash_Raf_minus_GTP_minus_Ras_star__slash_Raf_minus_GTP_minus_Ras_star__dot_2_slash_Raf_minus_GTP_minus_Ras_star__dot_2_cplx [geometry]: initial 0
- MAPK_slash_RGR [geometry]: initial 0
- MAPK_slash_RGR_slash_RGR_dot_1_slash_RGR_dot_1_cplx [geometry]: initial 0
- MAPK_slash_RGR_slash_RGR_dot_2_slash_RGR_dot_2_cplx [geometry]: initial 0
- MAPK_slash_MKP_minus_1_minus_ser359_star_ [geometry]: initial 0
- MAPK_slash_MKP_minus_1_star__star_ [geometry]: initial 0
- MAPK_slash_nuc_MAPK_star_ [geometry]: initial 0
- MAPK_slash_nuc_MAPK_star__slash_MKP_minus_1_minus_synthesis_slash_MKP_minus_1_minus_synthesis_cplx [geometry]: initial 0
- MAPK_star_ [geometry]: initial 0
- MAPK_star__slash_MAPK_star__minus_feedback_slash_MAPK_star__minus_feedback_cplx [geometry]: initial 0
- MAPK_star__slash_MAPK_star__slash_MAPK_star__cplx [geometry]: initial 0
- MAPK_star__slash_MKP_minus_1_minus_phosph_slash_MKP_minus_1_minus_phosph_cplx [geometry]: initial 0
- MAPK_star__slash_MKP_minus_1_minus_phosph2_slash_MKP_minus_1_minus_phosph2_cplx [geometry]: initial 0
- MKP_minus_1 [geometry]: initial 0.0027
- PPhosphatase2A [geometry]: initial 0.224
- PPhosphatase2A_slash_craf_minus_deph_slash_craf_minus_deph_cplx [geometry]: initial 0
- PPhosphatase2A_slash_MAPKK_minus_deph_slash_MAPKK_minus_deph_cplx [geometry]: initial 0
- PPhosphatase2A_slash_MAPKK_minus_deph_minus_ser_slash_MAPKK_minus_deph_minus_ser_cplx [geometry]: initial 0
- PPhosphatase2A_slash_craf_star__star__minus_deph_slash_craf_star__star__minus_deph_cplx [geometry]: initial 0
- PLA2_slash_PLA2_minus_cytosolic [geometry]: initial 0.4
- PLA2_slash_PLA2_minus_Ca_star_ [geometry]: initial 0
- PLA2_slash_PLA2_minus_Ca_star__slash_kenz_slash_kenz_cplx [geometry]: initial 0
- PLA2_slash_PIP2_minus_PLA2_star_ [geometry]: initial 0
- PLA2_slash_PIP2_minus_PLA2_star__slash_kenz_slash_kenz_cplx [geometry]: initial 0
- PLA2_slash_PIP2_minus_Ca_minus_PLA2_star_ [geometry]: initial 0
- PLA2_slash_PIP2_minus_Ca_minus_PLA2_star__slash_kenz_slash_kenz_cplx [geometry]: initial 0
- PLA2_slash_DAG_minus_Ca_minus_PLA2_star_ [geometry]: initial 0
- PLA2_slash_DAG_minus_Ca_minus_PLA2_star__slash_kenz_slash_kenz_cplx [geometry]: initial 0
- PLA2_slash_PLA2_star__minus_Ca [geometry]: initial 0
- PLA2_slash_PLA2_star__minus_Ca_slash_kenz_slash_kenz_cplx [geometry]: initial 0
- PLA2_slash_PLA2_star_ [geometry]: initial 0
- Ras_slash_inact_minus_GEF [geometry]: initial 0.1
- Ras_slash_GEF_star_ [geometry]: initial 0
- Ras_slash_GEF_star__slash_GEF_star__minus_act_minus_ras_slash_GEF_star__minus_act_minus_ras_cplx [geometry]: initial 0
- Ras_slash_GTP_minus_Ras [geometry]: initial 0
- Ras_slash_GDP_minus_Ras [geometry]: initial 0.2
- Ras_slash_GAP_star_ [geometry]: initial 0
- Ras_slash_GAP [geometry]: initial 0.002
- Ras_slash_GAP_slash_GAP_minus_inact_minus_ras_slash_GAP_minus_inact_minus_ras_cplx [geometry]: initial 0
- DAG [geometry]: initial 11.661; fixed. Baseline is 11.661 from running combined model to steady state. See ALL/NOTES for 23 Apr 1998.
- Ca [geometry]: initial 0.08; fixed
- MAPK_slash_MKP_minus_1_minus_gene [geometry]: initial 1; fixed. 3 Feb 2000. This represents the formation of MKP-1 when MAPK is stimulated. Concentration is pretty irrelevant here, set to 1 uM for convenience.
- MAPK_slash_Ubiquitination [geometry]: initial 0; fixed
- PLA2_slash_APC [geometry]: initial 30; fixed. arachodonylphosphatidylcholine is the favoured substrate from Wijkander and Sundler, JBC 202 pp 873-880, 1991. Their assay used 30 uM substrate, which is what the kinetics in this model are based on. For the later model we should locate a more realistic value for APC.
- temp_minus_PIP2 [geometry]: initial 2.5; fixed. This isn\'t explicitly present in the M&L model, but is obviously needed. I assume its conc is fixed at 1uM for now, which is a bit high. PLA2 is stim 7x by PIP2 @ 0.5 uM (Leslie and Channon BBA 1045:261(1990) Leslie and Channon say PIP2 is present at 0.1 - 0.2mol% range in membs, which comes to 50 nM. Ref is Majerus et al Cell 37 pp 701-703 1984 Lets use a lower level of 30 nM, same ref....
- PKC_minus_active [geometry]: initial 2.12217e-16; fixed

Reactions
1. PKC_slash_PKC_minus_act_minus_by_minus_Ca: PKC_slash_PKC_minus_cytosolic [geometry] + Ca [geometry] <=> PKC_slash_PKC_minus_Ca [geometry]
   rate = kf * PKC_slash_PKC_minus_cytosolic * Ca - kb * PKC_slash_PKC_minus_Ca
   with kf = 6e-13 litre^2 10^-6 mole^-1 second^-1, kb = 5e-13 litre second^-1
   Need est of rate of assoc of Ca and PKC. Assume it is fast The original parameter-searched kf of 439.4 has been scaled by 1/6e8 to account for change of units to n. Kf now 8.16e-7, kb=.6085 Raised kf to 1e-6 to match Ca curve, kb to .5
2. PKC_slash_PKC_minus_act_minus_by_minus_DAG: DAG [geometry] + PKC_slash_PKC_minus_Ca [geometry] <=> PKC_slash_PKC_minus_Ca_minus_DAG [geometry]
   rate = kf * DAG * PKC_slash_PKC_minus_Ca - kb * PKC_slash_PKC_minus_Ca_minus_DAG
   with kf = 7.9998e-15 litre^2 10^-6 mole^-1 second^-1, kb = 8.6348e-12 litre second^-1
   Need est of rate. Assume it is fast Obtained from param search kf raised 10 X : see Shinomura et al PNAS 88 5149-5153 1991. kf changed from 3.865e-7 to 2.0e-7 in line with closer analysis of Shinomura data. 26 June 1996: Corrected DAG data: reduce kf 15x from 2e-7 to 1.333e-8
3. PKC_slash_PKC_minus_Ca_minus_to_minus_memb: PKC_slash_PKC_minus_Ca [geometry] <=> PKC_slash_PKC_minus_Ca_minus_memb_star_ [geometry]
   rate = kf * PKC_slash_PKC_minus_Ca - kb * PKC_slash_PKC_minus_Ca_minus_memb_star_
   with kf = 1.2705e-12 litre second^-1, kb = 3.5026e-12 litre second^-1
4. PKC_slash_PKC_minus_DAG_minus_to_minus_memb: PKC_slash_PKC_minus_Ca_minus_DAG [geometry] <=> PKC_slash_PKC_minus_DAG_minus_memb_star_ [geometry]
   rate = kf * PKC_slash_PKC_minus_Ca_minus_DAG - kb * PKC_slash_PKC_minus_DAG_minus_memb_star_
   with kf = 1e-12 litre second^-1, kb = 1e-13 litre second^-1
   Raise kb from .087 to 0.1 to match data from Shinomura et al. Lower kf from 1.155 to 1.0 to match data from Shinomura et al.
5. PKC_slash_PKC_minus_act_minus_by_minus_Ca_minus_AA: PKC_slash_PKC_minus_Ca [geometry] + AA [geometry] <=> PKC_slash_PKC_minus_Ca_minus_AA_star_ [geometry]
   rate = kf * PKC_slash_PKC_minus_Ca * AA - kb * PKC_slash_PKC_minus_Ca_minus_AA_star_
   with kf = 1.2e-15 litre^2 10^-6 mole^-1 second^-1, kb = 1e-13 litre second^-1
   Schaechter and Benowitz We have to increase Kf for conc scaling Changed kf to 2e-9 on Sept 19, 94. This gives better match.
6. PKC_slash_PKC_minus_act_minus_by_minus_DAG_minus_AA: PKC_slash_PKC_minus_DAG_minus_AA [geometry] <=> PKC_slash_PKC_minus_DAG_minus_AA_star_ [geometry]
   rate = kf * PKC_slash_PKC_minus_DAG_minus_AA - kb * PKC_slash_PKC_minus_DAG_minus_AA_star_
   with kf = 2e-12 litre second^-1, kb = 2e-13 litre second^-1
   Assume slowish too. Schaechter and Benowitz
7. PKC_slash_PKC_minus_basal_minus_act: PKC_slash_PKC_minus_cytosolic [geometry] <=> PKC_slash_PKC_minus_basal_star_ [geometry]
   rate = kf * PKC_slash_PKC_minus_cytosolic - kb * PKC_slash_PKC_minus_basal_star_
   with kf = 1e-12 litre second^-1, kb = 5e-11 litre second^-1
   Initial basal levels were set by kf = 1, kb = 20. In model, though, the basal levels of PKC activity are higher.
8. PKC_slash_PKC_minus_act_minus_by_minus_AA: AA [geometry] + PKC_slash_PKC_minus_cytosolic [geometry] <=> PKC_slash_PKC_minus_AA_star_ [geometry]
   rate = kf * AA * PKC_slash_PKC_minus_cytosolic - kb * PKC_slash_PKC_minus_AA_star_
   with kf = 1.2e-16 litre^2 10^-6 mole^-1 second^-1, kb = 1e-13 litre second^-1
   Raise kf from 1.667e-10 to 2e-10 to get better match to data.
9. PKC_slash_PKC_minus_n_minus_DAG: PKC_slash_PKC_minus_cytosolic [geometry] + DAG [geometry] <=> PKC_slash_PKC_minus_DAG [geometry]
   rate = kf * PKC_slash_PKC_minus_cytosolic * DAG - kb * PKC_slash_PKC_minus_DAG
   with kf = 6e-16 litre^2 10^-6 mole^-1 second^-1, kb = 1e-13 litre second^-1
   kf raised 10 X based on Shinomura et al PNAS 88 5149-5153 1991 closer analysis of Shinomura et al: kf now 1e-8 (was 1.66e-8). Further tweak. To get sufficient AA synergy, increase kf to 1.5e-8 26 June 1996: Corrected DAG levels: reduce kf by 15x from 1.5e-8 to 1e-9
10. PKC_slash_PKC_minus_n_minus_DAG_minus_AA: PKC_slash_PKC_minus_DAG [geometry] + AA [geometry] <=> PKC_slash_PKC_minus_DAG_minus_AA [geometry]
   rate = kf * PKC_slash_PKC_minus_DAG * AA - kb * PKC_slash_PKC_minus_DAG_minus_AA
   with kf = 1.8e-14 litre^2 10^-6 mole^-1 second^-1, kb = 2e-12 litre second^-1
   Reduced kf to 0.66X to match Shinomura et al data. Initial: kf = 3.3333e-9 New: 2e-9 Newer: 2e-8 kb was 0.2 now 2.
11. MAPK_slash_turnover_MKP1: MKP_minus_1 [geometry] <=> MAPK_slash_Ubiquitination [geometry]
   rate = kf * MKP_minus_1 - kb * MAPK_slash_Ubiquitination
   with kf = 3.7e-16 litre second^-1, kb = 0 litre second^-1
   3 Feb 2000. Rate of turnover of non-phosph form of MKP1 is from Brondello et al Science 286:2514 1999. Tau is about 45 min.
12. MAPK_slash_MKP_minus_1_minus_basal_minus_synth: MAPK_slash_MKP_minus_1_minus_gene [geometry] <=> MKP_minus_1 [geometry]
   rate = kf * MAPK_slash_MKP_minus_1_minus_gene - kb * MKP_minus_1
   with kf = 7e-19 litre second^-1, kb = 0 litre second^-1
   3 Feb 2000. The levels of basal MAPK are so low that we need to have a basal mechanism for making MKP-1. This is easy, as the degradation tau is 45 min and basal MKP-1 levels are 2.4 nM in our model. x * 1 uM = 2.4e-3 * 0.37e-3 = 8.9e-7 May 30 2k. Basal levels shifted up a bit. kf now 1.0e-6 Jun 3 2k: kf now 8e-7 Jun 4 2k: kf = 7e-7
13. MAPK_slash_turnover_MKP1_star__star_: MAPK_slash_MKP_minus_1_star__star_ [geometry] <=> MAPK_slash_Ubiquitination [geometry]
   rate = kf * MAPK_slash_MKP_minus_1_star__star_ - kb * MAPK_slash_Ubiquitination
   with kf = 1e-16 litre second^-1, kb = 0 litre second^-1
   3 Feb 2000. Rate of turnover of phosph form of MKP1 is from Brondello et al Science 286:2514 1999. Tau is about 150 min though it is not a clean exp falloff.
14. MAPK_slash_turnover_MKP1_star_: MAPK_slash_MKP_minus_1_minus_ser359_star_ [geometry] <=> MAPK_slash_Ubiquitination [geometry]
   rate = kf * MAPK_slash_MKP_minus_1_minus_ser359_star_ - kb * MAPK_slash_Ubiquitination
   with kf = 1e-16 litre second^-1, kb = 0 litre second^-1
   3 Feb 2000. Rate of turnover of phosph form of MKP1 is from Brondello et al Science 286:2514 1999. Tau is about 150 min though it is not a clean exp falloff.
15. MAPK_slash_MKP_minus_1_star_dephosph: MAPK_slash_MKP_minus_1_minus_ser359_star_ [geometry] <=> MKP_minus_1 [geometry]
   rate = kf * MAPK_slash_MKP_minus_1_minus_ser359_star_ - kb * MKP_minus_1
   with kf = 1e-14 litre second^-1, kb = 0 litre second^-1
   24 Apr 2K: Based on 12 Feb 2K: Scaled up 10x so kf=0.01, kb=0
16. MAPK_slash_MKP_minus_1_star__star_dephosph: MAPK_slash_MKP_minus_1_star__star_ [geometry] <=> MAPK_slash_MKP_minus_1_minus_ser359_star_ [geometry]
   rate = kf * MAPK_slash_MKP_minus_1_star__star_ - kb * MAPK_slash_MKP_minus_1_minus_ser359_star_
   with kf = 1e-14 litre second^-1, kb = 0 litre second^-1
   24 Apr 2K, based on 12 Feb 2K: Scaled up 10x to kf=0.01, kb=0
17. MAPK_slash_translocation: MAPK_star_ [geometry] <=> MAPK_slash_nuc_MAPK_star_ [geometry]
   rate = kf * MAPK_star_ - kb * MAPK_slash_nuc_MAPK_star_
   with kf = 2e-17 litre second^-1, kb = 1e-16 litre second^-1
   5 Feb 2000. A nuclear translocation step. The rates are set up so that not too much MAPK gets siphoned off. 24 Apr 2000. Based on 12 Feb model. Rates slowed down x 0.02 to kf=2e-5 kb=1e-4
18. Ras_minus_act_minus_craf: MAPK_slash_craf_minus_1_star_ [geometry] + Ras_slash_GTP_minus_Ras [geometry] <=> MAPK_slash_Raf_minus_GTP_minus_Ras_star_ [geometry]
   rate = kf * MAPK_slash_craf_minus_1_star_ * Ras_slash_GTP_minus_Ras - kb * MAPK_slash_Raf_minus_GTP_minus_Ras_star_
   with kf = 2.4e-11 litre^2 10^-6 mole^-1 second^-1, kb = 5e-13 litre second^-1
   Assume binding is fast and limited only by available Ras*. So kf = kb/[craf-1] If kb is 1/sec, then kf = 1/0.2 uM = 1/(0.2 * 6e5) = 8.3e-6 Later: Raise it by 10 X to 4e-5 From Hallberg et al JBC 269:6 3913-3916 1994, 3% of cellular Raf is complexed with Ras. So raise kb 4x to 4e-5 This step needed to memb-anchor and activate Raf: Leevers et al Nature 369 411-414.
19. PLA2_slash_PLA2_minus_Ca_minus_act: PLA2_slash_PLA2_minus_cytosolic [geometry] + Ca [geometry] <=> PLA2_slash_PLA2_minus_Ca_star_ [geometry]
   rate = kf * PLA2_slash_PLA2_minus_cytosolic * Ca - kb * PLA2_slash_PLA2_minus_Ca_star_
   with kf = 1.00002e-12 litre^2 10^-6 mole^-1 second^-1, kb = 1e-13 litre second^-1
   Leslie and Channon BBA 1045 (1990) 261-270 fig6 pp267.
20. PLA2_slash_PIP2_minus_PLA2_minus_act: temp_minus_PIP2 [geometry] + PLA2_slash_PLA2_minus_cytosolic [geometry] <=> PLA2_slash_PIP2_minus_PLA2_star_ [geometry]
   rate = kf * temp_minus_PIP2 * PLA2_slash_PLA2_minus_cytosolic - kb * PLA2_slash_PIP2_minus_PLA2_star_
   with kf = 1.2e-15 litre^2 10^-6 mole^-1 second^-1, kb = 5e-13 litre second^-1
21. PLA2_slash_PIP2_minus_Ca_minus_PLA2_minus_act: temp_minus_PIP2 [geometry] + PLA2_slash_PLA2_minus_Ca_star_ [geometry] <=> PLA2_slash_PIP2_minus_Ca_minus_PLA2_star_ [geometry]
   rate = kf * temp_minus_PIP2 * PLA2_slash_PLA2_minus_Ca_star_ - kb * PLA2_slash_PIP2_minus_Ca_minus_PLA2_star_
   with kf = 1.2e-14 litre^2 10^-6 mole^-1 second^-1, kb = 1e-13 litre second^-1
22. PLA2_slash_DAG_minus_Ca_minus_PLA2_minus_act: DAG [geometry] + PLA2_slash_PLA2_minus_Ca_star_ [geometry] <=> PLA2_slash_DAG_minus_Ca_minus_PLA2_star_ [geometry]
   rate = kf * DAG * PLA2_slash_PLA2_minus_Ca_star_ - kb * PLA2_slash_DAG_minus_Ca_minus_PLA2_star_
   with kf = 3e-15 litre^2 10^-6 mole^-1 second^-1, kb = 4e-12 litre second^-1
   27 June 1996 Scaled kf down by 0.015 from 3.33e-7 to 5e-9 to fit with revised DAG estimates and use of mole-fraction to calculate eff on PLA2.
23. PLA2_slash_Degrade_minus_AA: AA [geometry] <=> PLA2_slash_APC [geometry]
   rate = kf * AA - kb * PLA2_slash_APC
   with kf = 4e-13 litre second^-1, kb = 0 litre second^-1
   I need to check if the AA degradation pathway really leads back to APC. Anyway, it is a convenient buffered pool to dump it back into. For the purposes of the full model we use a rate of degradation of 0.2/sec Raised decay to 0.4 : see PLA35.g notes for Feb17
24. PLA2_slash_PLA2_star__minus_Ca_minus_act: PLA2_slash_PLA2_star_ [geometry] + Ca [geometry] <=> PLA2_slash_PLA2_star__minus_Ca [geometry]
   rate = kf * PLA2_slash_PLA2_star_ * Ca - kb * PLA2_slash_PLA2_star__minus_Ca
   with kf = 6e-12 litre^2 10^-6 mole^-1 second^-1, kb = 1e-13 litre second^-1
   To start off, same kinetics as the PLA2-Ca-act direct pathway. Oops ! Missed out the Ca input to this pathway first time round. Let\'s raise the forward rate about 3x to 5e-6. This will let us reduce the rather high rates we have used for the kenz on PLA2*-Ca. In fact, it may be that the rates are not that different, just that this pathway for getting the PLA2 to the memb is more efficien....
25. PLA2_slash_dephosphorylate_minus_PLA2_star_: PLA2_slash_PLA2_star_ [geometry] <=> PLA2_slash_PLA2_minus_cytosolic [geometry]
   rate = kf * PLA2_slash_PLA2_star_ - kb * PLA2_slash_PLA2_minus_cytosolic
   with kf = 1.7e-13 litre second^-1, kb = 0 litre second^-1
26. Ras_slash_dephosph_minus_GEF: Ras_slash_GEF_star_ [geometry] <=> Ras_slash_inact_minus_GEF [geometry]
   rate = kf * Ras_slash_GEF_star_ - kb * Ras_slash_inact_minus_GEF
   with kf = 1e-12 litre second^-1, kb = 0 litre second^-1
27. Ras_slash_Ras_minus_intrinsic_minus_GTPase: Ras_slash_GTP_minus_Ras [geometry] <=> Ras_slash_GDP_minus_Ras [geometry]
   rate = kf * Ras_slash_GTP_minus_Ras - kb * Ras_slash_GDP_minus_Ras
   with kf = 1e-16 litre second^-1, kb = 0 litre second^-1
   This is extremely slow (1e-4), but it is significant as so little GAP actually gets complexed with it that the total GTP turnover rises only by 2-3 X (see Gibbs et al, JBC 265(33) 20437-20422) and Eccleston et al JBC 268(36) 27012-27019 kf = 1e-4
28. Ras_slash_dephosph_minus_GAP: Ras_slash_GAP_star_ [geometry] <=> Ras_slash_GAP [geometry]
   rate = kf * Ras_slash_GAP_star_ - kb * Ras_slash_GAP
   with kf = 1e-13 litre second^-1, kb = 0 litre second^-1
   Assume a reasonably good rate for dephosphorylating it, 1/sec
29. PKC_minus_active_slash_PKC_minus_act_minus_raf_1: MAPK_slash_craf_minus_1 [geometry] + PKC_minus_active [geometry] <=> PKC_minus_active_slash_PKC_minus_act_minus_raf_slash_PKC_minus_act_minus_raf_cplx [geometry]
   rate = k1 * MAPK_slash_craf_minus_1 * PKC_minus_active - k2 * PKC_minus_active_slash_PKC_minus_act_minus_raf_slash_PKC_minus_act_minus_raf_cplx
   with k1 = 3e-13 litre^2 10^-6 mole^-1 second^-1, k2 = 1.6e-11 litre second^-1
   Rate consts from Chen et al Biochem 32, 1032 (1993) k3 = k2 = 4 k1 = 9e-5 Lower k1 to 1e-6 to balance 10X DAG sensitivity of PKC 11 May2K: Double Vmax. rates=1e-6, 32,8 29 May 2k: Vmax * 0.6. Rates=6e-7, 19.2, 4.8 30 May 2k: vmax=5. Rates=6.25e-7,20,5 3 Jun 2k: vmax=4. Rates=5e-7,16,4
30. PKC_minus_active_slash_PKC_minus_act_minus_raf_2: PKC_minus_active_slash_PKC_minus_act_minus_raf_slash_PKC_minus_act_minus_raf_cplx [geometry] => MAPK_slash_craf_minus_1_star_ [geometry] + PKC_minus_active [geometry]
   rate = k3 * PKC_minus_active_slash_PKC_minus_act_minus_raf_slash_PKC_minus_act_minus_raf_cplx
   with k3 = 4e-12 litre second^-1
31. PKC_minus_active_slash_PKC_minus_inact_minus_GAP_1: Ras_slash_GAP [geometry] + PKC_minus_active [geometry] <=> PKC_minus_active_slash_PKC_minus_inact_minus_GAP_slash_PKC_minus_inact_minus_GAP_cplx [geometry]
   rate = k1 * Ras_slash_GAP * PKC_minus_active - k2 * PKC_minus_active_slash_PKC_minus_inact_minus_GAP_slash_PKC_minus_inact_minus_GAP_cplx
   with k1 = 6e-12 litre^2 10^-6 mole^-1 second^-1, k2 = 1.6e-11 litre second^-1
   Rate consts copied from PCK-act-raf This reaction inactivates GAP. The idea is from the Boguski and McCormick review.
32. PKC_minus_active_slash_PKC_minus_inact_minus_GAP_2: PKC_minus_active_slash_PKC_minus_inact_minus_GAP_slash_PKC_minus_inact_minus_GAP_cplx [geometry] => Ras_slash_GAP_star_ [geometry] + PKC_minus_active [geometry]
   rate = k3 * PKC_minus_active_slash_PKC_minus_inact_minus_GAP_slash_PKC_minus_inact_minus_GAP_cplx
   with k3 = 4e-12 litre second^-1
33. PKC_minus_active_slash_PKC_minus_act_minus_GEF_1: Ras_slash_inact_minus_GEF [geometry] + PKC_minus_active [geometry] <=> PKC_minus_active_slash_PKC_minus_act_minus_GEF_slash_PKC_minus_act_minus_GEF_cplx [geometry]
   rate = k1 * Ras_slash_inact_minus_GEF * PKC_minus_active - k2 * PKC_minus_active_slash_PKC_minus_act_minus_GEF_slash_PKC_minus_act_minus_GEF_cplx
   with k1 = 6e-12 litre^2 10^-6 mole^-1 second^-1, k2 = 1.6e-11 litre second^-1
   Rate consts from PKC-act-raf. This reaction activates GEF. Gives >= 2X stim of ras, and a 2X stim of MAPK over amount from direct phosph of c-raf. Note that it is a push-pull reaction, and also get eff through phosph and inact of GAPs.
34. PKC_minus_active_slash_PKC_minus_act_minus_GEF_2: PKC_minus_active_slash_PKC_minus_act_minus_GEF_slash_PKC_minus_act_minus_GEF_cplx [geometry] => Ras_slash_GEF_star_ [geometry] + PKC_minus_active [geometry]
   rate = k3 * PKC_minus_active_slash_PKC_minus_act_minus_GEF_slash_PKC_minus_act_minus_GEF_cplx
   with k3 = 4e-12 litre second^-1
35. MAPK_slash_MAPKK_star__slash_MAPKKtyr_1: MAPK_slash_MAPK [geometry] + MAPK_slash_MAPKK_star_ [geometry] <=> MAPK_slash_MAPKK_star__slash_MAPKKtyr_slash_MAPKKtyr_cplx [geometry]
   rate = k1 * MAPK_slash_MAPK * MAPK_slash_MAPKK_star_ - k2 * MAPK_slash_MAPKK_star__slash_MAPKKtyr_slash_MAPKKtyr_cplx
   with k1 = 1.62e-11 litre^2 10^-6 mole^-1 second^-1, k2 = 6e-13 litre second^-1
   The actual MAPKK is 2 forms from Seger et al JBC 267:20 14373(1992) Vmax = 150nmol/min/mg From Haystead et al FEBS 306(1):17-22 we get Km=46.6nM for at least one of the phosphs. Putting these together: k3=0.15/sec, scale to get k2=0.6. k1=0.75/46.6nM=2.7e-5
36. MAPK_slash_MAPKK_star__slash_MAPKKtyr_2: MAPK_slash_MAPKK_star__slash_MAPKKtyr_slash_MAPKKtyr_cplx [geometry] => MAPK_slash_MAPK_minus_tyr [geometry] + MAPK_slash_MAPKK_star_ [geometry]
   rate = k3 * MAPK_slash_MAPKK_star__slash_MAPKKtyr_slash_MAPKKtyr_cplx
   with k3 = 1.5e-13 litre second^-1
37. MAPK_slash_MAPKK_star__slash_MAPKKthr_1: MAPK_slash_MAPK_minus_tyr [geometry] + MAPK_slash_MAPKK_star_ [geometry] <=> MAPK_slash_MAPKK_star__slash_MAPKKthr_slash_MAPKKthr_cplx [geometry]
   rate = k1 * MAPK_slash_MAPK_minus_tyr * MAPK_slash_MAPKK_star_ - k2 * MAPK_slash_MAPKK_star__slash_MAPKKthr_slash_MAPKKthr_cplx
   with k1 = 1.62e-11 litre^2 10^-6 mole^-1 second^-1, k2 = 6e-13 litre second^-1
   Rate consts same as for MAPKKtyr.

This is Bhalla2001_MAPK_MKP1_oscillation (BioModels MODEL9071773985).

Publication: PMID 12779455 (part 1 of 2)